MetaCyc pathway: thiamine salvage II

5 reactions in ModelSEED biochemistry, ordered through shared intermediates.

1. rxn02484 | ATP:4-amino-5-hydroxymethyl-2-methylpyrimidine 5-phosphotransferase | ATP + Toxopyrimidine <=> ADP + H+ + 4-Amino-5-phosphomethyl-2-methylpyrimidine | EC 2.7.1.49; dG'0 -1.3 +/- 0.5 kcal/mol (eQuilibrator)
2. rxn03075 | ATP:4-methyl-5-(2-hydroxyethyl)-thiazole 2-phosphotransferase | ATP + 4-Methyl-5--2-hydroxyethyl-thiazole <=> ADP + H+ + 4-Methyl-5--2-phosphoethyl-thiazole | EC 2.7.1.50; dG'0 -2.8 +/- 0.5 kcal/mol (eQuilibrator)
3. rxn02305 | 2-methyl-4-amino-5-hydroxymethylpyrimidine-diphosphate:4-methyl-5-(2-phosphoethyl)-thiazole 2-methyl-4-aminopyridine-5-methenyltransferase | H+ + 4-Methyl-5--2-phosphoethyl-thiazole + 4-Amino-2-methyl-5-diphosphomethylpyrimidine <=> PPi + Thiamine phosphate | EC 2.5.1.3; dG'0 -1.1 +/- 0.0 kcal/mol (openTECR)
4. rxn00438 | ATP:thiamin-phosphate phosphotransferase | ATP + H+ + Thiamine phosphate => ADP + TPP | EC 2.7.4.16; dG'0 -2.1 +/- 1.8 kcal/mol (dGPredictor)
5. rxn03108 | ATP:4-amino-2-methyl-5-phosphomethylpyrimidine phosphotransferase | ADP + 4-Amino-2-methyl-5-diphosphomethylpyrimidine => ATP + 4-Amino-5-phosphomethyl-2-methylpyrimidine | EC 2.7.4.7

Classes: Thiamine Salvage; Thiamine Biosynthesis; Vitamin Biosynthesis; Cofactor, Prosthetic Group, Electron Carrier, and Vitamin Biosynthesis

Contains: hydroxymethylpyrimidine salvage